Tolcapone
Organism: Homo sapiens

Receptors in cell-cell communication lists:
- KCNH2 (Voltage-gated inwardly rectifying potassium channel KCNH2): listed by MetaLinksDB; metabolite inhibition; score 747